MNXR151162: Allose kinase

Reaction: H(+) + ADP + D-allose 6-phosphate = ATP + D-allose
Mass and charge balanced.
Compounds:
- H(+) (MNXM1; mnx:PROTON), H, charge 1, SMILES [H+]
- ADP (MNXM40333; chebi:456216), C10H12N5O10P2, charge -3, SMILES NC1=NC=NC2=C1N=CN2[C@@H]1O[C@H](COP(=O)([O-])OP(=O)([O-])[O-])[C@@H](O)[C@H]1O
- D-allose 6-phosphate (MNXM735357; chebi:58328), C6H11O9P, charge -2, SMILES O=C[C@H](O)[C@H](O)[C@H](O)[C@H](O)COP(=O)([O-])[O-]
- ATP (MNXM3; chebi:30616), C10H12N5O13P3, charge -4, SMILES NC1=NC=NC2=C1N=CN2[C@@H]1O[C@H](COP(=O)([O-])OP(=O)([O-])OP(=O)([O-])[O-])[C@@H](O)[C@H]1O
- D-allose (MNXM732104; chebi:40822), C6H12O6, charge 0, SMILES O=C[C@H](O)[C@H](O)[C@H](O)[C@H](O)CO
EC numbers: 2.7.1.1 (hexokinase); 2.7.1.55 (allose kinase)

The same reaction in each source database:
- BiGG ALLK (Allose kinase): ADP C10H12N5O10P2 + D-Allose 6-phosphate + H+ = D-Allose + ATP C10H12N5O13P3
- Rhea 14805: D-allose + ATP = D-allose 6-phosphate + ADP + H(+)
- SABIO-RK 3359: ATP + D-Allose = ADP + D-Allose 6-phosphate
